Pathway figure: Mechanism of NRF2 activation by oxidative stress
Paper: The Molecular Mechanisms Regulating the KEAP1-NRF2 Pathway. Liam Baird, et al. Mol Cell Biol. 2020 Jul;40(13):e00099-20. PMC7296212, F6
Candidate Homo sapiens genes, from OCR of the figure and alias matching: CUL3, RBX1, KEAP1

Caption: The mechanism of NRF2 activation by oxidative stress. In the basal nonstressed state, NRF2 is targeted for ubiquitination and proteasome-dependent degradation by the KEAP1-dependent E3 ubiquitin ligase. In response to oxidative stress, the direct binding of stressors to reactive cysteine residues results in a conformation change in KEAP1, which inhibits the ubiquitination of NRF2. As NRF2 is not release by KEAP1, it saturates all of KEAP1’s binding sites, allowing newly translated NRF2 to bypass KEAP1, translocate to the nucleus, and upregulate cytoprotective gene expression.
